MNXR171043: reaction in the MetaNetX namespace

Reaction: (14R,15S)-epoxy-(5Z,8Z,11Z)-eicosatrienoate + H2O = (14S,15S)-dihydroxy-(5Z,8Z,11Z)-eicosatrienoate
Mass and charge balanced.
Compounds:
- (14R,15S)-epoxy-(5Z,8Z,11Z)-eicosatrienoate (MNXM162443; chebi:131965), C20H31O3, charge -1, SMILES CCCCC[C@@H]1O[C@@H]1C/C=C\C/C=C\C/C=C\CCCC(=O)[O-]
- H2O (WATER; mnx:WATER), H2O, charge 0, SMILES [H]O[H]
- (14S,15S)-dihydroxy-(5Z,8Z,11Z)-eicosatrienoate (MNXM745385; chebi:138006), C20H33O4, charge -1, SMILES CCCCC[C@H](O)[C@@H](O)C/C=C\C/C=C\C/C=C\CCCC(=O)[O-]

The same reaction in each source database:
- Rhea 58104: (14R,15S)-epoxy-(5Z,8Z,11Z)-eicosatrienoate + H2O = (14S,15S)-dihydroxy-(5Z,8Z,11Z)-eicosatrienoate
